Olfr1383 (MGI:MGI:3031217)
GO-CAM causal activity model. Organism: Mus musculus.

Annotated activities:
- Or2y13 acts causally upstream of or within sensory perception of smell [PMID 14611657]
- Or2y13 acts causally upstream of or within G protein-coupled receptor signaling pathway [PMID 14611657]
- Or2y13 has olfactory receptor activity [PMID 14611657]
Other statements:
- Or2y13 (located in membrane) [PMID 14611657]